A lipid-related gene of Mus musculus (LIPID MAPS Proteome Database).

Similarity: Belongs to the short-chain dehydrogenases/reductases (SDR) family.
GO function: retinol dehydrogenase activity (IMP)
GO process: bone morphogenesis (IMP); cardiac septum morphogenesis (IMP); negative regulation of retinoic acid receptor signaling pathway (IMP); outflow tract morphogenesis (IMP); oxidation-reduction process (IMP); palate development (IMP); regulation of ossification (IMP); retinoid metabolic process (IMP)
Domains: Glucose/ribitol dehydrogenase; NAD(P)-binding domain; Short-chain dehydrogenase/reductase SDR

Name of this entry: Dhrs3, dehydrogenase/reductase (SDR family) member 3 (Mus musculus).